MNXR191897: L-ascorbate:hydrogen-peroxide oxidoreductase

Reaction: 2 monodehydro-L-ascorbate radical (MNXM1106976) = L-dehydroascorbate (MNXM1108063) + L-ascorbate (MNXM727871)
Mass and charge balanced.
Compounds:
- monodehydro-L-ascorbate radical (MNXM1106976; chebi:59513), C6H6O6, charge -1, SMILES [O]C1=C([O-])C(=O)O[C@@H]1[C@@H](O)CO
- L-dehydroascorbate (MNXM1108063; chebi:58539), C6H5O6, charge -1, SMILES O=C1O[C-]([C@@H](O)CO)C(=O)C1=O
- L-ascorbate (MNXM727871; chebi:38290), C6H7O6, charge -1, SMILES O=C1O[C@H]([C@@H](O)CO)C([O-])=C1O

The same reaction in each source database:
- MetaCyc RXN-3523 (L-ascorbate:hydrogen-peroxide oxidoreductase; L-ascorbic acid peroxidase; L-ascorbic acid-specific peroxidase; ascorbate peroxidase; ascorbic acid peroxidase): 2 monodehydroascorbate radical => L-ascorbate + dehydroascorbate + 2 H+
- Rhea 30267: 2 monodehydro-L-ascorbate radical = L-dehydroascorbate + L-ascorbate
